Category: Septins
Organism: Homo sapiens
Source: HGNC, mainclass

Members (13):
SEPTIN1, SEPTIN10, SEPTIN11, SEPTIN12, SEPTIN14, SEPTIN2, SEPTIN3, SEPTIN4, SEPTIN5, SEPTIN6, SEPTIN7, SEPTIN8, SEPTIN9